Caption: The pathways described in (I), (II), (III), and (IV) refer to potential routes for iron entry into cells. (I) Trophozoites are able to obtain iron from host proteins such as holotransferrin (H-Tf), hololactoferrin (H-Lf), ferritin (F), and Hb that bind to cell surface proteins. The complexes are internalized in clathrin-coated vesicles (for ferritin and holotransferrin) or caveolin-like coated vesicles (for hololactoferrin). The ligand-receptor complexes dissociate in the endosomes (early endosome; EE and late endosome; LE) and the iron bound to proteins is released in the lysosomes. It is not clear whether iron transporter proteins are degraded by cysteine proteinases (as has been suggested by López-Soto et al ) or whether these transporters and cognate receptors are shuttled to the plasma membrane for reuse. (II) E. histolytica also acquires iron from Hb via heme internalization during the phagocytosis of human erythrocytes, which are degraded by hemolysin and phospholipases. It has been proposed that hemoglobinases and cysteine proteinases degrade Hb . The monooxygenase heme oxygenase degrades heme and releases iron; we suggest that a monooxygenase (EHI_009840) could be responsible for heme degradation in E. histolytica. (III) Heme can also be scavenged by secreted hemophores such as hemoglobin-binding proteins 45 and 26 (Ehhmbp 45 and Ehhmbp 26), which are able to bind Hb and heme . However, the mechanisms of hemophore export and heme-hemophore complex uptake are unknown (blue dashed arrows). An MFT (EHI_173950) and an ABC transporter (EHI_178050) may be involved in heme-hemophore uptake in E. histolytica. Once heme has entered the cell, it can be degraded by monooxygenase. (IV) Iron may be taken up by siderophores, since the ABC transporters, P-glycoprotein 5 transporters and the MFT family share homology with bacteria siderophore export systems. Lastly, a trans-plasma membrane electron transport (trans-PMET) system capable of transferring electrons from cytosolic electron donors to non-permeable electron acceptors may have an important role in iron reduction and acquisition (gray dashed arrow) . The above-listed mechanisms deliver iron to cells. The iron could then be used (for example) in iron-sulfur cluster (ISC) biosynthesis in the mitosomes . Heme synthesis has not been described in E. histolytica. Both GluRS and SAMS may be key sensors of iron status in this pathway. Ferroportin has not yet been identified in E. histolytica.
Paper: Gene Expression Profiling in Entamoeba histolytica Identifies Key Components in Iron Uptake and Metabolism. Nora Adriana Hernández-Cuevas, et al. PLoS One. 2014;9(9):e107102. PMC4161402, F1
Pathway figure: Gene Expression Profiling in Entamoeba histolytica Identifies Key Components in Iron Uptake and Metabolism
